# References for The Heteropolymeric Transmembrane K+ Channel (HTKC) Family (TC 1.D.314)

Yan, T., S. Liu, C. Li, J. Xu, S. Yu, T. Wang, H. Sun, and J. Liu. (2022). Flexible Single-Chain-Heteropolymer-Derived Transmembrane Ion Channels with High K Selectivity and Tunable pH-Gated Characteristics. Angew Chem Int Ed Engl 61: e202210214.